Relations of Homo sapiens PSG10P in Comparative Toxicogenomics Database, through Pathway Commons

PSG10P is affected by aflatoxin B1 [PMID 27153756]; benzo[a]pyrene [PMID 27901495].